RSAD2: pathway-derived functional interactions
Reactome functional interaction network. Organism: Homo sapiens.

RSAD2 is acted on by [expression control] STAT1, STAT2.